S-adenosylmethionine biosynthesis
Source: PANTHER, through Pathway Commons. Organism: Homo sapiens.
The pairs below are inferred automatically from reactions and complexes. Any citations are for those, not for the pair itself.

Relations between its molecules:
- MTR catalyses a step that precedes the step catalysed by MAT1A [PMID 2407589, 8770875, 8968736, 8968737, 9013615, 9175157 and 5 more]; MAT2A [PMID 2407589, 8968736, 8968737, 9013615, 9175157, 10514445 and 3 more].
- L-methionine is consumed under control of MAT1A, MAT2A.
- homocysteine is consumed under control of MTR [PMID 20532609].
- L-methionine is used to produce S-adenosyl-L-methionine.
- homocysteine is used to produce L-methionine, tetrahydrofolate.
- Each of MAT1A, MAT2A controls production of S-adenosyl-L-methionine.
- MTR controls production of L-methionine [PMID 8968736, 9013615]; tetrahydrofolate.

Genes (3): MAT1A, MAT2A, MTR
Small molecules (4): L-methionine; S-adenosyl-L-methionine; homocysteine; tetrahydrofolate